ArgR regulon
Bifidobacterium longum NCC2705, RegPrecise 3

Biological process: Arginine biosynthesis
Effector: Arginine
Regulator family: ArgR
Regulator locus tag: BL1059
Regulog: ArgR - Bifidobacteriaceae
Regulator type: Transcription factor
Regulation mode: repressor (activator)
Size: 11 genes in 3 operons
Method: comparative genomics reconstruction; positions are relative to the first gene's start codon

Regulated operons:
- argG-argH. Sites: GTGCATAAATATACAG at -72 (score 5.6); CTGTATATACTTGCAT at -52 (score 4.4). Genes: argG (BL1058): Argininosuccinate synthase (EC 6.3.4.5); argH (BL1057): Argininosuccinate lyase (EC 4.3.2.1).
- artX-artY-artZ. Sites: TTGTATATGTATGCAC at -87 (score 5.3); GTGTATAAATATGCTT at -67 (score 5.1). Genes: artX (BL1178): Predicted arginine ABC transporter, substrate-binding protein; artY (BL1177): Predicted arginine ABC transporter, permease protein; artZ (BL1176): Predicted arginine ABC transporter, ATP-binding protein.
- argC-argJ-argB-argD-argF-argR. Site: CTGCATAAATATGCAA at -72 (score 5.8). Genes: argC (BL1064): N-acetyl-gamma-glutamyl-phosphate reductase (EC 1.2.1.38); argJ (BL1063): Glutamate N-acetyltransferase (EC 2.3.1.35) / N-acetylglutamate synthase (EC 2.3.1.1); argB (BL1062): Acetylglutamate kinase (EC 2.7.2.8); argD (BL1061): Acetylornithine aminotransferase (EC 2.6.1.11) / N-succinyl-L,L-diaminopimelate aminotransferase (EC 2.6.1.17); argF (BL1060): Ornithine carbamoyltransferase (EC 2.1.3.3); argR (BL1059): Arginine metabolism transcriptional regulator ArgR, ArgR family.
